AMP biosynthesis via de novo pathway in Theileria parva (East coast fever infection agent)

Class: Purine metabolism

Sub-pathway: AMP from IMP
Step 1 of 2: Adenylosuccinate synthetase, gene TP04_0033, UniProt Q4N3F4, EC 6.3.4.4
  IMP + L-aspartate + GTP = N(6)-(1,2-dicarboxyethyl)-AMP + GDP + phosphate + 2 H(+) [RHEA:15753]
  Cofactors: Mg(2+)
  Location: Cytoplasm
  Evidence for the pathway: by sequence model
